MNXR201965: reaction in the MetaNetX namespace

Reaction: UDP-N-acetyl-alpha-D-glucosamine [side 1] + UDP-alpha-D-glucuronate [side 2] = UDP-N-acetyl-alpha-D-glucosamine [side 2] + UDP-alpha-D-glucuronate [side 1]
Mass and charge balanced. Transport between compartments.
Compounds:
- UDP-N-acetyl-alpha-D-glucosamine (MNXM1104529; chebi:57705), C17H25N3O17P2, charge -2, SMILES CC(=O)N[C@H]1[C@@H](OP(=O)([O-])OP(=O)([O-])OC[C@H]2O[C@@H](N3C=CC(=O)NC3=O)[C@H](O)[C@@H]2O)O[C@H](CO)[C@@H](O)[C@@H]1O
- UDP-alpha-D-glucuronate (MNXM1104890; chebi:58052), C15H19N2O18P2, charge -3, SMILES O=C1C=CN([C@@H]2O[C@H](COP(=O)([O-])OP(=O)([O-])O[C@H]3O[C@H](C(=O)[O-])[C@@H](O)[C@H](O)[C@H]3O)[C@@H](O)[C@H]2O)C(=O)N1

The same reaction in each source database:
- Rhea 73703: UDP-N-acetyl-alpha-D-glucosamine(in) + UDP-alpha-D-glucuronate(out) = UDP-N-acetyl-alpha-D-glucosamine(out) + UDP-alpha-D-glucuronate(in)
